# BR-signaling kinase
KEGG ortholog K14500
Symbol: BSK
EC: 2.7.11.1

Pathways:
Plant hormone signal transduction (map04075)

Functional classification:
KEGG Orthology (KO) > Brite Hierarchies > Protein families: metabolism > Protein kinases
Enzymes > 2. Transferases > 2.7  Transferring phosphorus-containing groups > 2.7.11  Protein-serine/threonine kinases > 2.7.11.1  non-specific serine/threonine protein kinase
Protein kinases > Serine/threonine kinases: TKL group > IRAK family

Genes in model organisms:
Arabidopsis thaliana (thale cress): BSK4, BSK11, BSK7, SSP, BSK3, BSK1, BSK8, BSK2
Oryza sativa japonica (Japanese rice): 4331518, 4337452, 4349455, 9270011

References:
Tang W et al. BSKs mediate signal transduction from the receptor kinase BRI1 in Arabidopsis. Science 321:557-60 (2008) PMID:18653891
